# PPM1L
Organism: Homo sapiens
Identifier: Q5SGD2
Protein name: Protein phosphatase 1L

Regulation collected from pathway and interaction resources:
1. MAP3K7 (Mitogen-activated protein kinase kinase kinase 7) acts on PPM1L [HPRD, PhosphoPoint; PMID 12556533]
2. Signalling regulators without a cited paper, each activates PPM1L: OSBP [Wang]
3. FOXP3 (Forkhead box protein P3) regulates transcription of PPM1L [HTRIdb; PMID 20554955]

Intercellular roles and location: intracellular, transmembrane, transmembrane predicted